IkK-16 compound
Homo sapiens, Comparative Toxicogenomics Database, MeSH C000630125

Interactions in context:
- IkK-16 compound promotes the reaction [lipopolysaccharide, Escherichia coli O111 B4 results in increased expression of CD14 protein] (PMID 29126656)
- IkK-16 compound inhibits the reaction [[manganese chloride results in increased abundance of Manganese] which results in increased phosphorylation of IKBKB protein] (PMID 34310962)
- IkK-16 compound inhibits the reaction [lipopolysaccharide, Escherichia coli O111 B4 inhibits the reaction [lipopolysaccharide, Escherichia coli O111 B4 results in increased expression of IL10 protein]] (PMID 29126656)
- IkK-16 compound affects the reaction [[manganese chloride results in increased abundance of Manganese] which affects the localization of RELA protein] (PMID 34310962)
- IkK-16 compound inhibits the reaction [[manganese chloride results in increased abundance of Manganese] which results in decreased expression of SLC1A2 mRNA] (PMID 34310962)
- IkK-16 compound inhibits the reaction [[manganese chloride results in increased abundance of Manganese] which results in decreased expression of SLC1A2 protein] (PMID 34310962)
- IkK-16 compound promotes the reaction [lipopolysaccharide, Escherichia coli O111 B4 inhibits the reaction [lipopolysaccharide, Escherichia coli O111 B4 results in increased expression of TNF protein]] (PMID 29126656)
- IkK-16 compound inhibits the reaction [[manganese chloride results in increased abundance of Manganese] which results in increased expression of YY1 mRNA] (PMID 34310962)
- IkK-16 compound inhibits the reaction [[manganese chloride results in increased abundance of Manganese] which results in increased expression of YY1 protein] (PMID 34310962)
